Organism: Cereibacter sphaeroides (strain ATCC 17029 / ATH 2.4.9) (Rhodobacter sphaeroides)

Member: Cyclic pyranopterin monophosphate synthase, gene moaC (Rsph17029_0709), UniProt A3PHK6, EC 4.6.1.17
  (8S)-3',8-cyclo-7,8-dihydroguanosine 5'-triphosphate = cyclic pyranopterin phosphate + diphosphate [RHEA:49580]
  Function: Catalyzes the conversion of (8S)-3',8-cyclo-7,8-dihydroguanosine 5'-triphosphate to cyclic pyranopterin monophosphate (cPMP).
  Evidence for the pathway: by sequence model

Pathway: molybdopterin biosynthesis (cofactor biosynthesis) in Cereibacter sphaeroides (strain ATCC 17029 / ATH 2.4.9) (Rhodobacter sphaeroides).
